An enzyme

## Reaction
3-hydroxy-3-(4-methylpent-3-en-1-yl)glutaryl-CoA = 7-methyl-3-oxooct-6-enoyl-CoA + acetate

## Reactions in KEGG
3-Hydroxy-3-(4-methylpent-3-en-1-yl)glutaryl-CoA <=> 7-Methyl-3-oxo-6-octenoyl-CoA + Acetate (R08090)

## Substrates
3-hydroxy-3-(4-methylpent-3-en-1-yl)glutaryl-CoA

## Products
7-methyl-3-oxooct-6-enoyl-CoA; acetate

## Pathways
Pinene, camphor and geraniol degradation (map00907)
Microbial metabolism in diverse environments (map01120)

Name of this enzyme: 3-hydroxy-3-isohexenylglutaryl-CoA lyase
EC 4.1.3.26
Class: Lyases > Carbon-carbon lyases > Oxo-acid-lyases
Systematic name: 3-hydroxy-3-(4-methylpent-3-en-1-yl)glutaryl-CoA acetate-lyase (7-methyl-3-oxooct-6-enoyl-CoA-forming)
Also called: beta-hydroxy-beta-isohexenylglutaryl CoA-lyase; hydroxyisohexenylglutaryl-CoA:acetatelyase; 3-hydroxy-3-isohexenylglutaryl coenzyme A lyase; 3-hydroxy-3-isohexenylglutaryl-CoA isopentenylacetoacetyl-CoA-lyase; 3-hydroxy-3-(4-methylpent-3-en-1-yl)glutaryl-CoA acetate-lyase

## Comment
Also acts on the hydroxy derivative of farnesoyl-CoA.

## History
EC 4.1.3.26 created 1972

## References
SEUBERT W and FASS E. [STUDIES ON THE BACTERIAL DEGRADATION OF ISOPRENOIDS. IV. THE PURIFICATION AND PROPERTIES OF BETA-ISOHEXENYLGLUTACONYL-COA-HYDRATASE AND BETA-HYDROXY-BETA-ISOHEXENYLGLUTARYL-COA-LYASE.] Biochem Z 341:23-34 (1964) PMID:14339651
